Compound: Linderenol
KEGG compound C16988
Also called: Linderene

Properties
* Formula: C15H18O2
* Exact mass: 230.1307
* Mol weight: 230.30

Cross-references
* CAS: 26146-27-0
* PubChem: 96023474
* KNApSAcK: C00013584
* NIKKAJI: J16.930G
